Methylglyoxal degradation in Brucella abortus biovar 1 (strain 9-941)

Class: Secondary metabolite metabolism

Sub-pathway: (R)-lactate from methylglyoxal
Step 2 of 2: Hydroxyacylglutathione hydrolase, gene gloB (BruAb1_1912), UniProt Q57AW2, EC 3.1.2.6
  an S-(2-hydroxyacyl)glutathione + H2O = a 2-hydroxy carboxylate + glutathione + H(+) [RHEA:21864]
  Cofactors: Zn(2+)
  Function: Thiolesterase that catalyzes the hydrolysis of S-D-lactoyl-glutathione to form glutathione and D-lactic acid.
  Evidence for the pathway: by sequence model
